MNXR113891: ATP:phosphomevalonate carboxy-lyase (adding ATP; isopentenyl-phosphate-forming)

Reaction: isopentenyl phosphate (MNXM11919) + CO2 (MNXM13) + ADP (MNXM40333) + phosphate (MNXM9) = ATP (MNXM3) + (R)-5-phosphomevalonate (MNXM738283)
Mass and charge balanced.
EC numbers: 4.1.1.99 (phosphomevalonate decarboxylase)

The same reaction in each source database:
- KEGG R10561 (ATP:phosphomevalonate carboxy-lyase (adding ATP; isopentenyl-phosphate-forming)): (R)-5-Phosphomevalonate + ATP <=> Isopentenyl phosphate + ADP + Orthophosphate + CO2
- MetaCyc RXN-10067: ATP + (R)-5-phosphomevalonate => ADP + phosphate + 3-methylbut-3-en-1-yl phosphate + CO2
- Rhea 40955: (R)-5-phosphomevalonate + ATP = isopentenyl phosphate + ADP + CO2 + phosphate
- ModelSEED rxn40324: ATP + 5-phosphomevalonate = ADP + Phosphate + CO2 + Isopentenyl phosphate
